# 2-Amino-5,6,7,8-tetrahydro-4-(4-methoxyphenyl)-7-(naphthalen-1-YL)-5-oxo-4H-chromene-3-carbonitrile
Type: chemical
Organism: Homo sapiens
Identifier: CID:25223366

Targets:
- 2-Amino-5,6,7,8-tetrahydro-4-(4-methoxyphenyl)-7-(naphthalen-1-YL)-5-oxo-4H-chromene-3-carbonitrile (chemical) down-regulates the activity of SLC1A3 by chemical inhibition. PMID 19161278